MNXR184349: 2,4-diaminopentanoate dehydrogenase

Reaction: NAD(P) (MNXM137) + (2R,5S)-2,5-diaminohexanoate (MNXM2465) + H2O (WATER) = NAD(P)H (MNXM162231) + 2-amino-5-oxohexanoate (MNXM5457) + NH4(+) (MNXM729302)
Not balanced or not checked.
Compounds:
- NAD(P) (MNXM137; metacycM:NAD-P-OR-NOP), C21H25N7O14P2*, charge -1, SMILES [*]O[C@@H]1[C@H](O)[C@@H](COP(=O)([O-])OP(=O)([O-])OC[C@H]2O[C@@H]([N+]3=CC=CC(C(N)=O)=C3)[C@H](O)[C@@H]2O)O[C@H]1N1C=NC2=C(N)N=CN=C21
- (2R,5S)-2,5-diaminohexanoate (MNXM2465; chebi:137487), C6H15N2O2, charge 1, SMILES C[C@H]([NH3+])CC[C@@H]([NH3+])C(=O)[O-]
- H2O (WATER; mnx:WATER), H2O, charge 0, SMILES [H]O[H]
- NAD(P)H (MNXM162231; metacycM:NADH-P-OR-NOP), C21H26N7O14P2*, charge -2, SMILES [*]O[C@@H]1[C@H](O)[C@@H](COP(=O)([O-])OP(=O)([O-])OC[C@H]2O[C@@H](N3C=CCC(C(N)=O)=C3)[C@H](O)[C@@H]2O)O[C@H]1N1C=NC2=C1N=CN=C2N
- 2-amino-5-oxohexanoate (MNXM5457; chebi:1010), C6H10NO3, charge -1, SMILES CC(=O)CCC(N)C(=O)[O-]
- NH4(+) (MNXM729302; chebi:28938), H4N, charge 1, SMILES [H][N+]([H])([H])[H]
EC numbers: 1.4.1.12 (2,4-diaminopentanoate dehydrogenase)

The same reaction in each source database:
- MetaCyc RXN-18500: 2,5-diaminohexanoate + H2O + NAD(P)+ => 2-amino-5-oxohexanoate + ammonium + NAD(P)H + H+
- ModelSEED rxn41983: H2O + 2,5-Diaminohexanoate + NAD-P-OR-NOP = NH3 + H+ + 2-Amino-5-oxohexanoate + NADH-P-OR-NOP
